A KEGG ortholog group

The ortholog described above: potassium channel subfamily K member 4
KEGG ortholog K04915
Symbol: KCNK4, K2P4.1

Genes in model organisms:
* Homo sapiens (human): KCNK4
